Pathway figure: Proposed pathways by which paracrine and autocrine cytokine signaling modulates vitamin A metabolism across stellate cell activation phenotypes
Paper: LX-2 Stellate Cells Are a Model System for Investigating the Regulation of Hepatic Vitamin A Metabolism and Respond to Tumor Necrosis Factor α and Interleukin 1β. Lindsay C. Czuba, et al. Drug Metab Dispos. 2024 May;52(5). PMC11023816, F9
Possible Homo sapiens genes, matched automatically to the figure's text: TRAF2, LRAT, CRABP2, IL6R, TLR4, MYD88, RARB, RBP4

Caption: Proposed pathways by which paracrine and autocrine cytokine signaling modulates vitamin A metabolism across stellate cell activation phenotypes. The figure was generated with Biorender.com
